RHEA:59852: (2S,3R)-dihydrodehydrodiconiferyl alcohol + NADPH + H(+) = (R)-tetrahydrodehydrodiconiferyl alcohol + NADP(+)

Participants:
- (2S,3R)-dihydrodehydrodiconiferyl alcohol: CHEBI:143257; formula C20H24O6, charge 0; SMILES COc1cc([C@H]2Oc3c(OC)cc(CCCO)cc3[C@@H]2CO)ccc1O
- NADPH [NADPH(4−)]: CHEBI:57783; formula C21H26N7O17P3, charge -4; SMILES NC(=O)C1=CN([C@@H]2O[C@H](COP(=O)([O-])OP(=O)([O-])OC[C@H]3O[C@@H](n4cnc5c(N)ncnc54)[C@H](OP(=O)([O-])[O-])[C@@H]3O)[C@@H](O)[C@H]2O)C=CC1
- H(+) [hydron]: CHEBI:15378; formula H, charge 1; SMILES [H+]
- (R)-tetrahydrodehydrodiconiferyl alcohol: CHEBI:143263; formula C20H26O6, charge 0; SMILES COc1cc(C[C@@H](CO)c2cc(CCCO)cc(OC)c2O)ccc1O
- NADP(+) [NADP(3−)]: CHEBI:58349; formula C21H25N7O17P3, charge -3; SMILES NC(=O)c1ccc[n+]([C@@H]2O[C@H](COP(=O)([O-])OP(=O)([O-])OC[C@H]3O[C@@H](n4cnc5c(N)ncnc54)[C@H](OP(=O)([O-])[O-])[C@@H]3O)[C@@H](O)[C@H]2O)c1
Reaction SMILES (left to right): COC1=C(O)C=CC([C@H]2OC3=C(/C=C(CCCO)\C=C/3OC)[C@@H]2CO)=C1.NC(=O)C1=CN([C@@H]2O[C@H](COP(=O)([O-])OP(=O)([O-])OC[C@H]3O[C@@H](N4C=NC5=C4N=CN=C5N)[C@H](OP(=O)([O-])[O-])[C@@H]3O)[C@@H](O)[C@H]2O)C=CC1.[H+]>>COC1=CC(CCCO)=CC([C@H](CO)CC2=CC(OC)=C(O)C=C2)=C1O.NC(=O)C1=CC=C[N+]([C@@H]2O[C@H](COP(=O)([O-])OP(=O)([O-])OC[C@H]3O[C@@H](N4C=NC5=C4N=CN=C5N)[C@H](OP(=O)([O-])[O-])[C@@H]3O)[C@@H](O)[C@H]2O)=C1
Status: approved, chemically balanced.

Enzymes curated in Swiss-Prot (5 proteins, 5 organisms):
- Arabidopsis thaliana (Mouse-ear cress): PCBER1, Phenylcoumaran benzylic ether reductase 1 (Q9T030; experimental; PMID:26601823)
- Ginkgo biloba (Ginkgo) (Maidenhair tree): IRL1, Phenylcoumaran benzylic ether reductase IRL1 (M1T9X3; experimental; PMID:23459862)
- Nicotiana tabacum (Common tobacco): TP7, Phenylcoumaran benzylic ether reductase TP7 (B6VRE8; experimental; PMID:12369619)
- Pinus taeda (Loblolly pine): PCBER, Phenylcoumaran benzylic ether reductase PT1 (Q9LL41; experimental; PMID:10066819, PMID:12369619)
- Populus trichocarpa (Western balsam poplar) (Populus balsamifera subsp. trichocarpa): PCBER, Phenylcoumaran benzylic ether reductase POP1 (B9HRL7; experimental; PMID:10066819)

Literature: PMID:10066819, PMID:12369619
